superpathway of anthocyanin biosynthesis (from pelargonidin 3-O-glucoside)

Organisms with evidence: Ipomoea purpurea, Ipomoea nil, Glandularia x hybrida, Salvia splendens, Silene dioica, Perilla frutescens, Dahlia variabilis
Source: PlantCyc 17.0

Identifier: PWY-5312
Pathway class: Anthocyanin Biosynthesis
Sub-pathways: pelargonidin conjugates biosynthesis; salvianin biosynthesis
Expected taxonomic range: Magnoliopsida
References: PMID 11809447, 10066805, 10845463, 12481098, 15842621, 15165190, 11905966, 751641, 11598135

Summary:
General background: The superpathway of anthocyanin biosynthesis that originates from pelargonidin 3-O-glucoside comprises the formation of compounds such as salvianin, anthocyanidin sophoroside and pelargondin conjugates. Those anthocyanins contribute to the wide variation of flower colors in various species being likewise attractive for pollinating insects and floriculturists. Salvianin, the predominant anthocyanin causing the scarlet flower coloration of Salvia splendens has two malonyl groups linked to the 4" and 6"-hydroxyl groups of the 5-glucosyl moiety [PMID 11809447]. Its biosynthesis represents a species-specific variety of the decoration of pelargonin that involves glucosylation and aromatic and aliphatic acylation to increase stability, solubility and color variation of the chromophoric anthocyanins [PMID 10066805] [PMID 10845463]. Anthocyanins are produced in two distinguished sets of reactions, the first one (early-stage) leading to the first stable anthocyanidin, i.e. anthocyanidin-3-O-glucosides and the second one (late-stage) comprising further modification of those compounds such as glycosylation, acylation and methylation. These late-stage reactions are concerned with fine adjustment for a variety of floral color which is diverse and less understood than the steps involved in the early-stage reactions [PMID 10066805] [PMID 10845463]. The decoration of pelargonidin is typical for a variety of plants such as Perilla frutescens, Verbena hybrida, Silene dioica [PMID 10066805] and Dahlia variabilis [PMID 12481098]. Many of the above mentioned plants are characterized by anthocyanins that are intermediately 5-O-glucosylated. Antocyanidins often occur as sophoroside, i.e. a diglucoside that consists of glucose attached to the 2''-O-position of the 3-O-glucose moiety of anthocyanidins. The anthocyanidin that confers the bright blue color to Ipomoea nil (a member of the Convolvulacea) is a sophoroside that forms a complex with several caffeoyl residues, known as Wedding Bells Anthocyanin (HBA). Reddish-brown flowers of dusky mutants of Ipomoea nil contain Heavenly Blue Antocyanin (WBA) representing the most favorite flower hue for Japanese floriculturists [PMID 15842621]. About the pathways: Salvianin Pelargonidin 3-O-β-D-glucoside represents the starting compound that is stepwise converted into bisdemalonylsalvianin, the precursor for the aliphatic acylation with malonyl-CoA. Those reactions involve 5-O-glucosylation [PMID 10066805] and 3-aromatic acylation with caffeic acid [PMID 10845463] which may proceed via two parallel pathway branches. Bisdemalonylsalvianin is further malonylated twice on its 5-O-glucosidic moiety which is carried out by two different regio-specific malonyltransferases [PMID 11598135] [PMID 15165190]. Pelargonidin conjugates The 5-O-glucosylation of anthocyanidin-3-O-glucosides, catalyzed by the anthocyanin 5-O-glucosyltransferase (5-GT) does not significantly change the color of anthocyanins but is important for further modification of anthocyanin molecules [PMID 11905966] [PMID 10066805]. A significant contribution to intensification of color and color shift towards blue is accomplished by aromatic acylation with hydroxycinnamic acids of the anthocyanin molecules due to a bathochromic shift. The enzyme catalyzing this step, anthocyanin 3-O-glucoside-6"-O-acyltransferase has been characterized in Perilla frutescens [PMID 10845463]. The exact metabolic succession of aromatic acylation (C-ring 3-position, A-ring 5-position) of the anthocyanin glucosides (mono-, diglucoside) is not known and may depend on the species involved. The malonylation of anthocyanins, for instance catalyzed by the anthocyanidin 3-O-glucoside-6"-O-malonyltransferase [PMID 12481098] generally occurs under strict regiocontrol during the late stage of their biosynthesis. Other modifications of the anthocyanins involve further glycosylations catalyzed by anthocyanidin 3-O-glucoside-6"-O-rhamnosyltransferase and anthocyanidin 3-O-rutinoside-5-O-glucosyltransferase [PMID 751641]. Anthocyanin sophoroside The crucial step in the formation of anthocyanidin sophoroside as precursors for HBA and WBA in Ipomoea is catalyzed by the anthocyanidin 3-O-glucoside 2-O''-glucosyltransferase (3GGT). The enzyme adds glucose to anthocyanidin 3-glucosides at the 2''-O-position of the glucose moiety forming the corresponding sophorosides. Although the enzyme accepts all three major anthocyanidin 3-O-glucoside, anthocyanidin 3,5-diglucoside are not suitable substrates for the 3GGT [PMID 15842621].

Steps:
1. UDP-α-D-glucose + pelargonidin-3-O-β-D-glucoside => pelargonidin 3-O-sophoroside + UDP + H+ (EC 2.4.1; RXN-8177)
   enzyme: anthocyanidin 3-O-glucoside 2''-O-glucosyltransferase [Ipomoea purpurea], encoded by Ip3GGT
   enzyme: anthocyanidin 3-O-glucoside 2''-O-glucosyltransferase [Ipomoea nil], encoded by Dusky
[pelargonidin conjugates biosynthesis]
2. pelargonidin-3-O-β-D-glucoside + UDP-β-L-rhamnose => pelargonidin-3-O-rutinoside + UDP + H+ (EC 2.4.1; RXN-7830)
   enzyme: anthocyanidin-3-O-glucoside-6"-O-rhamnosyltransferase [Silene dioica], gene not recorded; activated by Mn2+, Mg2+, Co2+; inhibited by p-chloromercuribenzoate, N-ethylmaleimide. Note: The enzyme catalyzing the transfer of the rhamnose moiety from UDP-L-rhamnose to the 3-O-glucose of anthocyanidin 3-O-glucoside, i.e. anthocyanidin 3-O-glucoside-6"-O-rhamnosyltransferase was partially purified from petals of Silene dioica. The enzyme preferred the anthocyanidin 3-monoglucoside over the anthocyanidin 3,5-diglucoside. It was proposed that the gene N in Silene dioica controls the production of the enzyme because mutant plants lacking the N gene did not express any rhamnosyltransferase activity.
3. UDP-α-D-glucose + pelargonidin-3-O-rutinoside => H+ + pelargonidin-3-O-rutinoside-5-O-β-D-glucoside + UDP (EC 2.4.1.116; RXN-7832)
   enzyme: anthocyanidin-3-O-rutinoside-5-O-glucosyltransferase [Silene dioica], gene not recorded; inhibited by Hg2+
4. (E)-4-coumaroyl-CoA + pelargonidin-3-O-β-D-glucoside => pelargonidin 3-O-β-D-(4-coumaroyl)glucoside + coenzyme A (EC 2.3.1; RXN-7998)
   enzyme: anthocyanin 3-aromatic acyltransferase [Perilla frutescens], encoded by PfAT208; inhibited by Zn2+, N-ethylmaleimide, diethylpyrocarbonate, p-chloromercuribenzoate, Al3+; evidence: PMID 10845463. Note: Anthocyanidin 3-O-glucoside 6''-O-acyltransferase (3AT) has been partially purified and characterized from the red leaves of Perilla frutescens, which accumulate malonylshisonin. A part of the AT208 gene was amplified from Perilla frutescens cDNA library using degenerate primers based on conserved amino acid sequences in anthocyanin aromatic acyltransferases, and used to identify a cDNA clone. The cDNA was recombinantly expressed in Escherichia coli and purified. The recombinant enzyme catalyzed the 3-acylation of both anthocyanidin 3- glucosides and anthocyanidin 3,5-diglucosides using trans-caffeoyl-CoA and 4-coumaroyl-CoA as acyl donors. The purified enzyme from Perilla frutescens leaves prefers the monoglucosylated anthocyanins over the diglucosylated anthocyanins with only little regard to the number of hydroxyl groups on the B-ring. The enzyme was significantly inhibited after applying diethylpyrocarbonate and N-ethylmaleimide to the incubation, indicating that histidine and cysteine residues are important for the activity.
   enzyme: pelargonidin 3-O-glucoside 6''-O-p-coumaroyltransferase [Matthiola incana], gene not recorded (protein anthocyanidin glucoside 6''-O-acyltransferase); inhibited by zinc dichloride, zinc sulfate, calcium chloride, copper sulfate, iron(II) sulfate, p-chloromercuribenzoate. Note: The enzymatic activity of an anthocyanidin 3-O-glucoside and 3-O-sambubioside 6''-O-acyltransferase was detected in petals of Matthiola incana in genetic lines possessing the wildtype allele u+. The protein was extracted from petals of Matthiola incana (genetic line 06) and subjected to biochemical assays. It could be shown that the anthocyanidin 3-O-glucoside/3-O-sambubioside 6''-O-acyltransferase catalyzed the transfer of either 4-coumarate or trans-caffeate from the corresponding acyl-CoA donors to the 6''-position of the 3-O-glucose moiety of either pelargonidin-3-O-β-D-glucoside or cyanidin-3-O-β-D-glucoside, forming pelargonidin 3-O-β-D-p-coumaroylglucoside, pelargonidin 3-O-β-D-caffeoylglucoside and cyanidin 3-O-β-D-p-coumaroylglucoside and cyanidin 3-O-β-D-caffeoylglucoside, respectively. In addition and with comparable efficiency anthocyanidin 3-O-sambubioside, i.e. pelargonidin 3-O-β-D-sambubioside and cyanidin 3-O-β-D-sambubioside were accepted as substrates yielding pelargonidin 3-O-β-D-(p-coumaroyl)-sambubioside, pelargonidin 3-O-β-D-(caffeoyl)-sambubioside and cyanidin 3-O-β-D-(p-coumaroyl)-sambubioside and cyanidin 3-O-β-D-(caffeoyl)-sambubioside, respectively. In contrast, anthocyanidin 3,5-diglucoside or anthocyanidin 3-O-sambubioside 5-O-glucoside were not accepted as substrates. The molecular function of the anthocyanidin 3-O-glucoside and 3-O-sambubioside 6''-O-acyltransferase was supported by the observation that only genetic lines of Matthiola incana bearing the u+u+ wild type allele expressed acyltransferase activity and accumulated the corresponding acylated anthocyanidin 3-O-glucoside and - 3O-sambubioside in the flowers. The acyltransferase activity coincided with the accumulation pattern of the acylated anthocyanidine glucosides and reached its maximum between stage 4 (petals unrolled but not unfolded) and stage 5 (petals open).
5. pelargonidin-3-O-β-D-glucoside + (E)-caffeoyl-CoA => pelargonidin 3-O-β-D-caffeoylglucoside + pelargonidin 3-O-β-D-caffeoylglucoside + coenzyme A (EC 2.3.1; RXN-7997)
   enzyme: anthocyanin 3-aromatic acyltransferase [Perilla frutescens], encoded by PfAT208; inhibited by Al3+, p-chloromercuribenzoate, diethylpyrocarbonate, N-ethylmaleimide, Zn2+; evidence: PMID 10845463. Note: Anthocyanidin 3-O-glucoside 6''-O-acyltransferase (3AT) has been partially purified and characterized from the red leaves of Perilla frutescens, which accumulate malonylshisonin. A part of the AT208 gene was amplified from Perilla frutescens cDNA library using degenerate primers based on conserved amino acid sequences in anthocyanin aromatic acyltransferases, and used to identify a cDNA clone. The cDNA was recombinantly expressed in Escherichia coli and purified. The recombinant enzyme catalyzed the 3-acylation of both anthocyanidin 3- glucosides and anthocyanidin 3,5-diglucosides using trans-caffeoyl-CoA and 4-coumaroyl-CoA as acyl donors. The purified enzyme from Perilla frutescens leaves prefers the monoglucosylated anthocyanins over the diglucosylated anthocyanins with only little regard to the number of hydroxyl groups on the B-ring. The enzyme was significantly inhibited after applying diethylpyrocarbonate and N-ethylmaleimide to the incubation, indicating that histidine and cysteine residues are important for the activity.
   enzyme: pelargonidin 3-O-glucoside 6''-O-caffeoyltransferase [Matthiola incana], gene not recorded (protein anthocyanidin glucoside 6''-O-acyltransferase); inhibited by copper sulfate, zinc dichloride, p-chloromercuribenzoate, calcium chloride, iron(II) sulfate. Note: The enzymatic activity of an anthocyanidin 3-O-glucoside and 3-O-sambubioside 6''-O-acyltransferase was detected in petals of Matthiola incana in genetic lines possessing the wildtype allele u+. The protein was extracted from petals of Matthiola incana (genetic line 06) and subjected to biochemical assays. It could be shown that the anthocyanidin 3-O-glucoside/3-O-sambubioside 6''-O-acyltransferase catalyzed the transfer of either 4-coumarate or trans-caffeate from the corresponding acyl-CoA donors to the 6''-position of the 3-O-glucose moiety of either pelargonidin-3-O-β-D-glucoside or cyanidin-3-O-β-D-glucoside, forming pelargonidin 3-O-β-D-p-coumaroylglucoside, pelargonidin 3-O-β-D-caffeoylglucoside and cyanidin 3-O-β-D-p-coumaroylglucoside and cyanidin 3-O-β-D-caffeoylglucoside, respectively. In addition and with comparable efficiency anthocyanidin 3-O-sambubioside, i.e. pelargonidin 3-O-β-D-sambubioside and cyanidin 3-O-β-D-sambubioside were accepted as substrates yielding pelargonidin 3-O-β-D-(p-coumaroyl)-sambubioside, pelargonidin 3-O-β-D-(caffeoyl)-sambubioside and cyanidin 3-O-β-D-(p-coumaroyl)-sambubioside and cyanidin 3-O-β-D-(caffeoyl)-sambubioside, respectively. In contrast, anthocyanidin 3,5-diglucoside or anthocyanidin 3-O-sambubioside 5-O-glucoside were not accepted as substrates. The molecular function of the anthocyanidin 3-O-glucoside and 3-O-sambubioside 6''-O-acyltransferase was supported by the observation that only genetic lines of Matthiola incana bearing the u+u+ wild type allele expressed acyltransferase activity and accumulated the corresponding acylated anthocyanidin 3-O-glucoside and - 3O-sambubioside in the flowers. The acyltransferase activity coincided with the accumulation pattern of the acylated anthocyanidine glucosides and reached its maximum between stage 4 (petals unrolled but not unfolded) and stage 5 (petals open).
6. pelargonidin-3-O-β-D-glucoside + malonyl-CoA => pelargonidin-3-O-(6"-O-malonyl-β-D-glucoside) + coenzyme A (EC 2.3.1.171; RXN-7834)
   enzyme: anthocyanidin-3-O-glucoside-6"-malonyltransferase [Dahlia variabilis], encoded by Dv3MaT; inhibited by Cu2+, N-ethylmaleimide; evidence: PMID 12481098. Note: The cDNA (Dv3MaT) encoding the anthocyanidin 3-O-glucoside-6"-O-malonyltransferase in Dahlia variabilis was isolated and recombinant expressed in E. coli. The purified enzyme catalyzed the malonyl-CoA-dependent malonyl transfer to pelargonidin 3-O-glucoside to produce pelargonidin 3-O-6"-O-malonylglucoside. In addition, transgenic Petunia lines harboring Dv3MaT accumulated cyanidin 3-O-6"-O-malonylglucoside-5-O-glucoside and cyanidin 3-O-6"-O-malonylglucoside which had not been found in the host plants before. It has been shown that the 6"-O-malonylation contributed to both stability of the pigment and increased resistance against β-glucosidase.
   enzyme: pelargonidin 3-O-glucoside 6"-O-malonyltransferase [Chrysanthemum x morifolium], encoded by 3MaT2. Note: Utilizing a homology-based strategy with the highly conserved motifs 2 and 3 of the versatile acyltransferase family (VAT) the screen of a Chrysanthemum petals cDNA library resulted in the identification of a cDNA encoding for a cyanidin 3-O-glucoside 6"-O-malonyltransferase (3MaT2) of Dendrathema x morifolium. The gene was recombinant expressed in E. coli, purified to homogeneity and biochemically characterized. The recombinant protein was able to convert cyanidin-3-O-β-D-glucoside to cyanidin 3-O-(6"-O-malonyl)-β-glucoside utilizing malonyl-CoA as acyl donor. However 3MaT2 was also able to use delphinidin-3-O-β-D-glucoside and pelargonidin-3-O-β-D-glucoside as acyl acceptor (see delphinidin-3-O-β-D-glucoside + malonyl-CoA → delphinidin 3-O-(6''-O-malonyl)-β-glucoside + coenzyme A and pelargonidin-3-O-β-D-glucoside + malonyl-CoA → pelargonidin-3-O-(6"-O-malonyl-β-D-glucoside) + coenzyme A). The 3MaT2 had high sequence homology (89%) with a second malonyltransferase identified in Dendrathema x morifolium, i.e. 3MAT1 but exhibited different enzyme activities because it could also catalyze the consecutive second malonylation acting as anthocyanidin 3-O-glucoside 3",6"-dimalonyltransferase and forming cyanidin 3-O-(3'',6''-O-dimalonyl-β-glucopyranoside) in the process.
   enzyme: pelargonidin 3-O-glucoside 6"-O-malonyltransferase [Chrysanthemum x morifolium], encoded by 3MaT1. Note: Utilizing a homology-based strategy with the highly conserved motifs 2 and 3 of the versatile acyltransferase family (VAT) the screen of a Chrysanthemum petals cDNA library resulted in the identification of a cDNA encoding for a cyanidin 3-O-glucoside 6"-O-malonyltransferase (3MaT1) of Dendrathema x morifolium. The gene was recombinant expressed in E. coli, purified to homogeneity and biochemically characterized. Both the recombinant protein and the crude extract from Chrysanthemum petals were able to convert cyanidin-3-O-β-D-glucoside to cyanidin 3-O-(6"-O-malonyl)-β-glucoside utilizing malonyl-CoA as acyl donor. However 3MaT1 was also able to use delphinidin-3-O-β-D-glucoside and pelargonidin-3-O-β-D-glucoside as acyl acceptor (see delphinidin-3-O-β-D-glucoside + malonyl-CoA → delphinidin 3-O-(6''-O-malonyl)-β-glucoside + coenzyme A and pelargonidin-3-O-β-D-glucoside + malonyl-CoA → pelargonidin-3-O-(6"-O-malonyl-β-D-glucoside) + coenzyme A). The 3MaT1 had high sequence homology (89%) with a second malonyltransferase identified in Dendrathema x morifolium, i.e. 3MAT2 but exhibited exclusively anthocyanidin 3-O-6"-monomalonyltransferase activity.
7. pelargonidin-3-O-β-D-glucoside + UDP-α-D-glucose => pelargonin + UDP (EC 2.4.1; RXN-7828)
   enzyme: anthocyanin 5-O-glucosyltransferase [Perilla frutescens], encoded by PF3R4; inhibited by p-chloromercuribenzoate
   enzyme: anthocyanin 5-O-glucosyltransferase [Glandularia x hybrida], encoded by HGT8; inhibited by p-chloromercuribenzoate
[salvianin biosynthesis]
8. UDP-α-D-glucose + pelargonidin 3-O-β-D-caffeoylglucoside => bisdemalonylsalvianin + UDP (EC 2.4.1; RXN-8140)
   no enzyme is linked to this step in the database
   follows step 5
9. pelargonin + (E)-caffeoyl-CoA => bisdemalonylsalvianin + coenzyme A (EC 2.3.1; RXN-8138)
   enzyme: anthocyanin 3-aromatic acyltransferase [Perilla frutescens], encoded by PfAT208; inhibited by Zn2+, p-chloromercuribenzoate, N-ethylmaleimide, Al3+, diethylpyrocarbonate; evidence: PMID 10845463. Note: Anthocyanidin 3-O-glucoside 6''-O-acyltransferase (3AT) has been partially purified and characterized from the red leaves of Perilla frutescens, which accumulate malonylshisonin. A part of the AT208 gene was amplified from Perilla frutescens cDNA library using degenerate primers based on conserved amino acid sequences in anthocyanin aromatic acyltransferases, and used to identify a cDNA clone. The cDNA was recombinantly expressed in Escherichia coli and purified. The recombinant enzyme catalyzed the 3-acylation of both anthocyanidin 3- glucosides and anthocyanidin 3,5-diglucosides using trans-caffeoyl-CoA and 4-coumaroyl-CoA as acyl donors. The purified enzyme from Perilla frutescens leaves prefers the monoglucosylated anthocyanins over the diglucosylated anthocyanins with only little regard to the number of hydroxyl groups on the B-ring. The enzyme was significantly inhibited after applying diethylpyrocarbonate and N-ethylmaleimide to the incubation, indicating that histidine and cysteine residues are important for the activity.
   follows step 7
10. bisdemalonylsalvianin + malonyl-CoA => coenzyme A + monodemalonylsalvianin (EC 2.3.1.172; 2.3.1.172-RXN)
   enzyme: anthocyanin 5-O-glucoside-6'''-O-malonyltransferase [Salvia splendens], encoded by Ss5MaT1; inhibited by Hg2+, N-ethylmaleimide, caffeate (competitive), Cu2+, diethylpyrocarbonate, 4-coumarate (competitive), acetyl-CoA
   follows step 8
11. monodemalonylsalvianin + malonyl-CoA => salvianin + coenzyme A (EC 2.3.1.214; RXN-8139)
   enzyme: anthocyanin 5-O-glucoside-4'''-O-malonyltransferase [Salvia splendens], encoded by Ss5MaT2; inhibited by acetyl-CoA, coenzyme A, caffeate, Zn2+, N-ethylmaleimide, Cu2+, Cd2+, diethylpyrocarbonate, bisdemalonylsalvianin, Hg2+

Genes (10): Ip3GGT, Dusky, PfAT208, Dv3MaT, 3MaT2, 3MaT1, PF3R4, HGT8, Ss5MaT1, Ss5MaT2
